Reactions and enzymes of one metabolic pathway
-  (EC 1.1.1); diacetyl reductase [(S)-acetoin forming] (EC 1.1.1.304); (R,R)-butanediol dehydrogenase (EC 1.1.1.4) [Homo sapiens SORD; Saccharomyces cerevisiae S288C BDH1; Bacillus subtilis subsp. subtilis str. 168 bdhA]; glycerol dehydrogenase (EC 1.1.1.6) [Escherichia coli K-12 gldA]; (S,S)-butanediol dehydrogenase (EC 1.1.1.76); meso-2,3-butandiol dehydrogenase (EC 1.1.1.B20): (2S,3S)-butane-2,3-diol + NAD+ = (S)-acetoin + NADH + H+
   note: natural substrates
   ids: KEGG R03707; MetaCyc RXN-11034,SS-BUTANEDIOL-DEHYDROGENASE-RXN; SABIO-RK 15123; BRENDA BR36721,BS403045
Gene names in square brackets are Swiss-Prot proteins with that EC number.

Pathway: (S,S)-butanediol biosynthesis (MetaCyc pathway; reactions matched in BKMS-react)